Organism: Mus musculus
Source: CORUM 5.0

Subunits:
- Cacna1g
- Sptan1

Complex: Cacna1g-Sptan1 complex